L-arginine degradation via AST pathway in Pseudomonas savastanoi pv. phaseolicola (strain 1448A / Race 6) (Pseudomonas syringae pv. phaseolicola (strain 1448A / Race 6))

Class: Amino-acid degradation

Sub-pathway: L-glutamate and succinate from L-arginine
Step 2 of 5: N-succinylarginine dihydrolase, gene astB (PSPPH_3517), UniProt Q48G20, EC 3.5.3.23
  N(2)-succinyl-L-arginine + 2 H2O + 2 H(+) = N(2)-succinyl-L-ornithine + 2 NH4(+) + CO2 [RHEA:19533]
  Evidence for the pathway: by sequence model
Step 4 of 5: N-succinylglutamate 5-semialdehyde dehydrogenase, gene astD (PSPPH_3518), UniProt Q48G19, EC 1.2.1.71
  N-succinyl-L-glutamate 5-semialdehyde + NAD(+) + H2O = N-succinyl-L-glutamate + NADH + 2 H(+) [RHEA:10812]
  Evidence for the pathway: by sequence model
Step 5 of 5: Succinylglutamate desuccinylase, gene astE (PSPPH_3515), UniProt Q48G22, EC 3.5.1.96
  N-succinyl-L-glutamate + H2O = L-glutamate + succinate [RHEA:15169]
  Cofactors: Zn(2+)
  Evidence for the pathway: by sequence model
